DHX33: innate immunity interactions
Curated in InnateDB. Organism: Homo sapiens.

NLRP3 and PYCARD physically associate with DHX33 (physical association). anti bait coimmunoprecipitation, monocyte, peripheral blood, PMID 23871209